GTF2I: pathway-derived functional interactions
Reactome functional interaction network. Organism: Homo sapiens.

- GTF2I is acted on by [expression control] EP300, MEF2A, SMARCC1, TFAP2A, TFAP2C.